D-myo-Inositol (1,4,5)-Trisphosphate Biosynthesis (SMP0012029, PW012890)

Organism: Arabidopsis thaliana
Category: Metabolite Pathway / Metabolic

Description:
D-myo-inositol (1,4,5)-trisphosphate biosynthesis is a pathway that occurs in the cytosol by which myo-inositol becomes D-myo-inositol (1,4,5)-trisphosphate (IP3), a secondary messenger molecule used in signal transduction and lipid signaling in biological cells . This pathway consists of a few cell membrane-associated enzymes (coloured dark green in the image): phosphatidylinositol 4-phosphate 5-kinase and phosphoinositide phospholipase C. First, phosphatidylinositol synthase uses a a CDP-diacylglycerol to catalyze a reaction whereby myo-inositol is converted into an an L-1-phosphatidyl-inositol. It requires magnesium or manganese ions as cofactors. Second, phosphatidylinositol 4-kinase uses ATP to catalyze the conversion of an L-1-phosphatidyl-inositol to a 1-phosphatidyl-1D-myo-inositol 4-phosphate. Third, phosphatidylinositol 4-phosphate 5-kinase uses ATP to catalyze the conversion of a 1-phosphatidyl-1D-myo-inositol 4-phosphate to a 1-phosphatidyl-1D-myo-inositol 4,5-bisphosphate. Alternatively, 1-phosphatidyl-1D-myo-inositol 4,5-bisphosphate is predicted to be synthesized by a still undiscovered phosphatidylinositol-5-phosphate 4-kinase from ATP and a 1-phosphatidyl-1D-myo-inositol 5-phosphate. Finally, phosphoinositide phospholipase C uses water to catalyze the conversion of a 1-phosphatidyl-1D-myo-inositol 4,5-bisphosphate to D-myo-inositol (1,4,5)-trisphosphate, producing 1,2-diacyl-sn-glycerol and a proton as byproducts. Phosphoinositide phospholipase C requires calcium as a cofactor.

Proteins:
phosphoinositide phospholipase C 1 (PLC1, Q39032); phosphatidylinositol 4-kinase alpha 1 (PI4KA1, Q9SXA1); phosphatidylinositol synthase (PIS1, Q8LBA6); phosphatidylinositol-5-phosphate 4-kinase (?, Z0Z000); phosphatidylinositol 4-phosphate 5-kinase 1 (PIP5K1, Q56YP2)

Metabolites:
1,2-diacyl-sn-glycerol; 1-phosphatidyl-1D-myo-inositol 4,5-bisphosphate; 1-phosphatidyl-1D-myo-inositol 4-phosphate; 1-phosphatidyl-1D-myo-inositol 5-phosphate; Adenosine diphosphate; Adenosine triphosphate; Cytidine monophosphate; Hydrogen Ion; Inositol 1,4,5-trisphosphate; L-1-phosphatidyl-inositol; Water; a CDP-diacylglycerol; myo-Inositol

Reactions and transport:
1. myo-Inositol + a CDP-diacylglycerol => L-1-phosphatidyl-inositol + Hydrogen Ion + Cytidine monophosphate; enzyme: phosphatidylinositol synthase (PIS1); EC 2.7.8.11; in Cytosol
2. L-1-phosphatidyl-inositol + Adenosine triphosphate => Adenosine diphosphate + Hydrogen Ion + 1-phosphatidyl-1D-myo-inositol 4-phosphate; enzyme: phosphatidylinositol 4-kinase alpha 1 (PI4KA1); EC 2.7.1.67; in Cytosol
3. 1-phosphatidyl-1D-myo-inositol 4-phosphate + Adenosine triphosphate => Adenosine diphosphate + Hydrogen Ion + 1-phosphatidyl-1D-myo-inositol 4,5-bisphosphate; enzyme: phosphatidylinositol 4-phosphate 5-kinase 1 (PIP5K1); EC 2.7.1.68; in Cell Membrane
4. Water + 1-phosphatidyl-1D-myo-inositol 4,5-bisphosphate => Hydrogen Ion + 1,2-diacyl-sn-glycerol + Inositol 1,4,5-trisphosphate; enzyme: phosphoinositide phospholipase C 1 (PLC1); EC 3.1.4.11; in Cell Membrane
5. Adenosine triphosphate + 1-phosphatidyl-1D-myo-inositol 5-phosphate => Adenosine diphosphate + 1-phosphatidyl-1D-myo-inositol 4,5-bisphosphate + Hydrogen Ion; enzyme: phosphatidylinositol-5-phosphate 4-kinase (?); EC 2.7.1.149; in Cytosol

Linked pathways:
myo-inositol biosynthesis via myo-Inositol

References:
PMID 11985617, PMID 11340187, PMID 10411624, PMID 10809447, PMID 11130712, PMID 9712908, PMID 27862469, PMID 11672432, PMID 9753781, PMID 7732004, PMID 9427559